CAMKV (CaM kinase-like vesicle-associated)
Signalling relations curated in SPIKE. Organism: Homo sapiens.

- Member of: CAMKs (family)
- Upstream: MYC activates (+) CAMKV by transcription regulation. MYC putative target genes [Zeller 2006, PMID 17093053]
- Interacts with: TCEA2 (IP) [PMID 16169070]